Curated chemical-gene interactions, Comparative Toxicogenomics Database
Organism: Mus musculus

Effects on cell and tissue processes:
- the compound results in increased response to xenobiotic stimulus, in Nervous System (PMID 33913699)
- [the compound results in increased response to xenobiotic stimulus] results in increased susceptibility to [Carbidopa co-treated with 5-Hydroxytryptophan], in Nervous System (PMID 33913699)

Compound: Linezolid (MeSH D000069349)
